MNXR166047: purine-nucleoside phosphorylase

Reaction: alpha-D-ribose 1-phosphate + a purine nucleobase = a purine D-ribonucleoside + phosphate
Mass and charge balanced.
Compounds:
- alpha-D-ribose 1-phosphate (MNXM1103205; chebi:57720), C5H9O8P, charge -2, SMILES O=P([O-])([O-])O[C@H]1O[C@H](CO)[C@@H](O)[C@H]1O
- a purine nucleobase (MNXM79744; chebi:26386), C5H3N4*2, charge 0, SMILES [*]C1=NC2=C(N=CN2)C(=[*])N1
- a purine D-ribonucleoside (MNXM742919; chebi:142355), C10H11N4O4*2, charge 0, SMILES [*]C1=NC2=C(N=CN2[C@@H]2O[C@H](CO)[C@@H](O)[C@H]2O)C(=[*])N1
- phosphate (MNXM9; chebi:43474), HO4P, charge -2, SMILES [H]OP(=O)([O-])[O-]
EC numbers: 2.4.2.1 (purine-nucleoside phosphorylase)

The same reaction in each source database:
- Rhea 19805: a purine D-ribonucleoside + phosphate = a purine nucleobase + alpha-D-ribose 1-phosphate
